TRIM62 (tripartite motif containing 62)
Homo sapiens, UbiBrowser, known E3 ligase substrates

E3 family: RING

Substrates (2):
- TRIM62 (tripartite motif containing 62): PMID 23402750
- CARD9 (caspase recruitment domain family member 9): Ubiquitin Ligase TRIM62 Regulates CARD9-Mediated Anti-fungal Immunity and Intestinal Inflammation.; PMID 26488816
